Reaction: (12S)-hydroxy-(5Z,8Z,10E,14Z)-eicosatetraenoate (MNXM1368131) [side 1] + H(+) (MNXM1) [side 2] + ADP (MNXM40333) [side 2] + phosphate (MNXM9) [side 2] = (12S)-hydroxy-(5Z,8Z,10E,14Z)-eicosatetraenoate (MNXM1368131) [side 2] + ATP (MNXM3) [side 2] + H2O (WATER) [side 2]
Mass and charge balanced. Transport between compartments.

The same reaction in each source database:
- BiGG: ADP C10H12N5O10P2 [cytosol] + H+ [cytosol] + Phosphate [cytosol] + 12 hydroxy arachidonic acid [extracellular] = ATP C10H12N5O13P3 [cytosol] + H2O H2O [cytosol] + 12 hydroxy arachidonic acid [cytosol]
- BiGG: H+ [endoplasmic reticulum] + Phosphate [endoplasmic reticulum] + ADP C10H12N5O10P2 [endoplasmic reticulum] + 12 hydroxy arachidonic acid [cytosol] = H2O H2O [endoplasmic reticulum] + 12 hydroxy arachidonic acid [endoplasmic reticulum] + ATP C10H12N5O13P3 [endoplasmic reticulum]
- VMH: Water [cytosol] + ATP [cytosol] + 12 hydroxy arachidonic acid [cytosol] => h [cytosol] + ADP [cytosol] + hydrogenphosphate [cytosol] + 12 hydroxy arachidonic acid [extracellular]
- VMH: Water [endoplasmic reticulum] + ATP [endoplasmic reticulum] + 12 hydroxy arachidonic acid [endoplasmic reticulum] => ADP [endoplasmic reticulum] + h [endoplasmic reticulum] + hydrogenphosphate [endoplasmic reticulum] + 12 hydroxy arachidonic acid [cytosol]

Names: Transport of 12 Hydroxy Arachidonic Acid, Extracellular Space, Active Transport; Transport of 12 Hydroxy Arachidonic Acid, Endoplasmatic Reticulum, Active Transport

Source identifiers: BiGG 12HARACHDte, BiGG 12HARACHDtr, VMH 12HARACHDte, VMH 12HARACHDtr
MetaNetX MNXR153764
